SL 327
organism not stated, Comparative Toxicogenomics Database, MeSH C424127

SL 327 results in decreased activity of protein:
- MAP2K1, MAP2K2 (PMID 20006974)
- MAPK1, MAPK3 (PMID 16473939)
